Pathway figure: Abyssomicins—A 20-Year Retrospective View
Paper: Abyssomicins—A 20-Year Retrospective View. Hans-Peter Fiedler. Mar Drugs. 2021 Jun;19(6):299. PMC8225091, F1

Caption: The bacterial chorismate biosynthetic pathway.
